Reaction: Periplasmic O antigen group O:57 repeat unit on undecaprenyl diphosphate carrier [side 1] = Periplasmic O antigen group O:57 repeat unit on undecaprenyl diphosphate carrier [side 2]
Mass and charge balanced. Transport between compartments.
Compounds:
- Periplasmic O antigen group O:57 repeat unit on undecaprenyl diphosphate carrier (MNXM1094362; biggM:udcdpgalnac_a1_3_glc_a1_4_rmn_a1_2_rmn_b1_2_glcnac)

The same reaction in each source database:
- BiGG: Periplasmic O antigen group O:57 repeat unit on undecaprenyl diphosphate carrier [periplasm] = Periplasmic O antigen group O:57 repeat unit on undecaprenyl diphosphate carrier [cytosol]

Names: O antigen group O:57 flippase

Source identifiers: BiGG OA57F
MetaNetX MNXR160041
